# Cpin_4623 regulon

Organism: Dyadobacter fermentans DSM 18053
Source: RegPrecise 3
Regulator type: Transcription factor
Size: 1 genes in 1 operons
Method: comparative genomics reconstruction; positions are relative to the first gene's start codon

Regulated operons:
Operon omp
  Site: AACCGGACTAC-(12)-AACCGGAGCAT-(4)-ACGGTCCGGCA at -82 (score 13.5)
  omp (Dfer_3315): TonB-dependent receptor domain protein, putative outer membrane transporter

Biological process: Metabolite transport
Regulator family: GntR/MocR
Regulator locus tag: Dfer_3314
Regulog: Cpin_4623 - Sphingobacteria
